Curated chemical-gene interactions, Comparative Toxicogenomics Database
Organism: Homo sapiens

Interactions in context:
- the compound inhibits the reaction [ABCC1 protein affects the export of Daunorubicin] (PMID 15498506)
- the compound promotes the reaction [ABCC1 protein affects the export of Glutathione] (PMID 15498506)

Compound: PAK 104P (MeSH C103821)
